# NifA regulon

Organism: Azorhizobium caulinodans ORS 571
Source: RegPrecise 3
Regulator type: Transcription factor
Regulation mode: activator
Size: 34 genes in 12 operons
Method: comparative genomics reconstruction; positions are relative to the first gene's start codon

Regulated operons:
Operon fer2
  Site: TGTGGGGCCTCCGGCA at -67 (score 3.8)
  fer2 (AZC_0303): Ferredoxin, 2Fe-2S (AaFd4)
Operon fdxN
  Sites: TGTCGCAGTCGCGACA at -160 (score 5.3); TGTCGGGGGCGCGACA at -142 (score 5.2)
  fdxN (AZC_1043): 4Fe-4S ferredoxin, nitrogenase-associated
Operon nifB-frxA-hesB-RPA4627-PF05484-nifZ-nifZ
  Site: TGTTGGCAACGCGACA at -138 (score 5.1)
  nifB (AZC_3414): Nitrogenase FeMo-cofactor synthesis FeS core scaffold and assembly protein NifB
  frxA (AZC_3415): 2(4Fe-4S) ferredoxin in Nif regulon, iron-sulfur compound bisynthesis
  hesB (AZC_3416): probable iron binding protein from the HesB_IscA_SufA family in Nif operon
  RPA4627 (AZC_3417): Conserved hypothetical protein, associated with nitrogen fixation genes
  PF05484 (AZC_3418): LRV (FeS)4 cluster domain protein clustered with nitrogenase cofactor synthesis
  nifZ (AZC_3419): Nitrogen fixation protein NifZ
  nifZ (AZC_3420): Nitrogen fixation protein NifZ
Operon iscN-nifU-nifS-nifT
  Sites: TGTCGCAAAGGCGACA at -134 (score 5.5); GGTCTGCTTCGCGACA at -116 (score 4.3)
  iscN (AZC_3409): Fe-S cofactor nitrogenase synthesis protein IscN
  nifU (AZC_3410): Iron-sulfur cluster assembly scaffold protein NifU
  nifS (AZC_3411): Cysteine desulfurase (EC 2.8.1.7), NifS subfamily
  nifT (AZC_3412): Nitrogen fixation protein NifT
Operon fixB-fixA-fixC-fixX-PF05082
  Sites: TGTCGCATTCCCGACG at -179 (score 5); TGTGGCATGCCAGACA at -113 (score 4.2)
  fixB (AZC_3447): Electron transfer flavoprotein, beta subunit
  fixA (AZC_3448): Electron transfer flavoprotein, alpha subunit
  fixC (AZC_3449): Electron-transferring-flavoprotein dehydrogenase
  fixX (AZC_3450): Ferredoxin-like protein, FixX
  PF05082 (AZC_3451): Conserved hypothetical protein, probably related to nitrogen fixation protein
Operon nifW
  Site: TGTCGCCTTCGGGGCA at -192 (score 4.1)
  nifW (AZC_3446): Nitrogenase stabilizing/protective protein NifW
Operon nifH
  Sites: TGTTTCCTTTCCAACA at -284 (score 4.3); TGTCAGGTTCGAGACA at -255 (score 4.8)
  nifH (AZC_3443): Nitrogenase (molybdenum-iron) reductase and maturation protein NifH
Operon xdhC
  Sites: TGTCGGCTTTCCGACA at -235 (score 5.6); TGTCGGGAACCCGCCG at -190 (score 4.3)
  xdhC (AZC_1052): Xanthine and CO dehydrogenases maturation factor, XdhC/CoxF family
Operon ahpC-ahpD
  Sites: CGGCGGGTTCCCGACA at -206 (score 4.3); TGTCGGAAAGCCGACA at -161 (score 5.6)
  ahpC (AZC_1051): Alkyl hydroperoxide reductase protein C (EC 1.6.4.-)
  ahpD (AZC_1050): Alkylhydroperoxidase protein D
Operon nifH-nifD-nifK-nifE-nifN-nifX-PF03270
  Site: TGTCGCGTTTGAAACA at -281 (score 4.7)
  nifH (AZC_1041): Nitrogenase (molybdenum-iron) reductase and maturation protein NifH
  nifD (AZC_1040): Nitrogenase (molybdenum-iron) alpha chain (EC 1.18.6.1)
  nifK (AZC_1039): Nitrogenase (molybdenum-iron) beta chain (EC 1.18.6.1)
  nifE (AZC_1038): Nitrogenase FeMo-cofactor scaffold and assembly protein NifE
  nifN (AZC_1037): Nitrogenase FeMo-cofactor scaffold and assembly protein NifN
  nifX (AZC_1036): Nitrogenase FeMo-cofactor carrier protein NifX
  PF03270 (AZC_1035): Conserved hypothetical protein, probably related to nitrogen fixation protein
Operon cheY-nifO
  Sites: TGTCTCGAACCTGACA at -192 (score 4.8); TGTTGGAAAGGAAACA at -163 (score 4.3)
  cheY (AZC_3442): Predicted response regulator receiver protein
  nifO (AZC_3441): Nitrogenase-associated protein NifO
Operon bolA-grlA
  Sites: TGTCGCATGTGCGACA at -128 (score 5.4); TGTGCGACATGCGACA at -121 (score 4.1)
  bolA (AZC_3437): BolA protein, predicted transcription regulator
  grlA (AZC_3438): Glutaredoxin-related protein

Biological process: Nitrogen fixation
Regulator family: Fis
Regulator locus tag: AZC_1049
Regulog: NifA - Rhizobiales
